MNXR111439: carotenoid beta-end group lyase (decyclizing)

Reaction: 7,8-dihydro-beta-carotene (MNXM10398) = beta-zeacarotene (MNXM734701)
Mass and charge balanced.
Compounds:
- 7,8-dihydro-beta-carotene (MNXM10398; chebi:80427), C40H58, charge 0, SMILES CC1=C(/C=C/C(C)=C/C=C/C(C)=C/C=C/C=C(C)/C=C/C=C(\C)CCC2=C(C)CCCC2(C)C)C(C)(C)CCC1
- beta-zeacarotene (MNXM734701; chebi:27533), C40H58, charge 0, SMILES CC(C)=CCC/C(C)=C/CC/C(C)=C/C=C/C(C)=C/C=C/C=C(C)/C=C/C=C(C)/C=C/C1=C(C)CCCC1(C)C
EC numbers: 5.5.1.19 (lycopene beta-cyclase)

The same reaction in each source database:
- KEGG R07856 (carotenoid beta-end group lyase (decyclizing)): beta-Zeacarotene <=> 7,8-Dihydro-beta-carotene
- MetaCyc RXN-19150: beta-zeacarotene => 7,8-dihydro-beta-carotene
- Rhea 67980: beta-zeacarotene = 7,8-dihydro-beta-carotene
- ModelSEED rxn07646 (carotenoid beta-end group lyase (decyclizing); R07856): beta-Zeacarotene = 7,8-Dihydro-beta-carotene
